Organism: Homo sapiens

Regulation collected from pathway and interaction resources:
- Binding partners, no direction known: BORCS6 [HINT, HuRI, IntAct; PMID 33961781, 32296183]; C4orf46 [HuRI, IntAct; PMID 25416956, 32296183]; CEP19 [HPRD, HuRI, IntAct; PMID 16189514, 25416956, 32296183]; CEP63 [HINT, HPRD; PMID 33961781, 16189514]; EXOC5 [HINT, IntAct; PMID 33961781, 25416956]; EXOC7 [HINT, HPRD, HuRI, IntAct; PMID 33961781, 16189514]; GABARAPL1 [HuRI, IntAct; PMID 21516116, 32296183]; IFT20 [HINT, HPRD, InnateDB, IntAct; PMID 33961781, 16189514, 25416956]; ING5 [HPRD, HuRI, IntAct; PMID 16189514, 32296183]; KRT81 [HPRD, InnateDB; PMID 16189514]; LNX1 [HPRD, HuRI, IntAct; PMID 16189514, 32296183]; MAP1LC3A [HuRI, IntAct; PMID 25416956, 32296183]; MAP1LC3B [HPRD, IntAct; PMID 16189514, 25416956]; MCRS1 [HPRD, HuRI, IntAct; PMID 16189514, 32296183]; MOB1A [HPRD, HuRI, IntAct; PMID 16189514, 32296183]; RABGEF1 [HPRD, InnateDB; PMID 16189514]; TPM1 [HINT, HPRD, HuRI, IntAct; PMID 25910212, 33961781, 16189514, 25416956, 32296183]; TPM3 [HINT, HPRD, HuRI, IntAct; PMID 25910212, 33961781, 16189514, 25416956, 32296183]; ZC4H2 [HINT, HPRD, IntAct; PMID 33961781, 16189514]; ZNF417 [HuRI, IntAct; PMID 25416956, 32296183]

Intercellular roles and location: intracellular

Target: KXD1
Identifier: Q9BQD3
Protein name: KxDL motif-containing protein 1